1D-myo-inositol hexakisphosphate biosynthesis II (mammalian) (part 3 of 3)

Organism: Homo sapiens
Source: HumanCyc 17.1

Reactions in order (part 3 of 3):
3. D-myo-inositol (1,3,4)-trisphosphate + ATP => D-myo-inositol (1,3,4,6)-tetrakisphosphate + ADP + H+ (EC 2.7.1.159; 2.7.1.133-RXN)
   enzyme: inositol 1,3,4-triphosphate 6 kinase, encoded by ITPK1; evidence: experimental, PMID 11042108. Note: This enzyme was originally purified from calf brain as inositol 1,3,4-trisphosphate 5/6-kinase, and a cDNA encoding the enzyme was isolated at the time [PMID 8662638]. Homologous human cDNAs were obtained from brain and breast cDNA libraries, and it was shown that the enzyme also phosphorylates (and inactivates) the second messenger D-myo-inositol (3,4,5,6)-tetrakisphosphate [PMID 11042108]. The gene was cloned and expressed in E. coli, and the recombinant protein was purified and characterized. Kinetic data suggested that D-myo-inositol (3,4,5,6)-tetrakisphosphate and D-myo-inositol (1,3,4)-trisphosphate compete for phosphorylation in vivo [PMID 11042108]. D-myo-inositol (1,3,4)-trisphosphate actually acts in vivo as a specific regulator of cellular signaling by D-myo-inositol (3,4,5,6)-tetrakisphosphate [PMID 10383396]. A later study described several additionals functions for the enzyme, including a myo-inositol-1,3,4,5,6-pentakisphosphate 1-phosphatase activity. The authors acknowledged the fact that it is exceptional for a single enzyme to catalyze two opposing signaling reactions (1-kinase/1-phosphatase) under physiological conditions. D-myo-inositol (1,3,4)-trisphosphate was shown to be an activator of the 1-phosphatase activity. The enzyme also demonstrated a phosphomutase activity, catalyzing an exchange between D-myo-inositol (1,3,4,5)-tetrakisphosphate and D-myo-inositol (1,3,4,6)-tetrakisphosphate, and the control over whether the enzyme catalyzes kinase or phosphatase reaction appears to be complex, and not dictated by the ATP/ADP ratio. The enzyme was shown top be stereospecific, and does not accept D-myo-inositol (1,4,5,6)-tetrakisphosphate as a substrate [PMID 16376887].
4. D-myo-inositol (1,3,4,6)-tetrakisphosphate + ATP => D-myo-inositol (1,3,4,5,6)-pentakisphosphate + ADP + H+ (EC 2.7.1.140; 2.7.1.140-RXN)
   enzyme: inositol 1,3,4,6-tetrakisphosphate 5-kinase, encoded by IPMK; located in nuclear lumen; evidence: experimental, PMID 12223481. Note: A study of the metabolism of D-myo-inositol (1,3,4)-trisphosphate in the rat liver discovered several enzymes, including a kinase that phosphorylated D-myo-inositol (1,3,4,6)-tetrakisphosphate to D-myo-inositol 1,3,4,5,6-pentakisphosphate [PMID 2584198]. Using a consensus sequence in inositol phosphate kinases, a broad-specificity inositol kinase has been identified in rat and named inositol polyphosphate multikinase [PMID 11226235]. That enzyme, which is a homolog of the yeast inositol polyphosphate multikinase, was shown to catalyze the phosphorylation of D-myo-inositol (4,5)-bisphosphate, D-myo-inositol (1,4,5)-trisphosphate, and D-myo-inositol (1,3,4,5)-tetrakisphosphate. The enzyme could also form an inositol pyrophosphate [PMID 11226235]. An EST encoding the human homolog of the rat enzyme has been identified [PMID 12223481]. Northern blot analysis revealed two transcripts of ~6 and 4 kb which were expressed ubiquitously in all tissues tested; with highest expression in the liver, followed by skeletal muscle, placenta, and peripheral blood leukocytes. The human cDNA was expressed in E. coli and purified. The human enzyme was found to have a much narrower substrate range, and while it could still phosphorylate D-myo-inositol (1,4,5)-trisphosphate and D-myo-inositol (1,3,4,5)-tetrakisphosphate, its main substrate was shown to be D-myo-inositol (1,3,4,6)-tetrakisphosphate. The catalytic efficiency with this substrate was 43-fold greater than that with D-myo-inositol (1,3,4,5)-tetrakisphosphate. Even though the later is a substrate, the efficiency is so poor that the human gene was not able to rescue a yeast null mutant in G-11615. Thus, the enzyme is considered to be a 5'-kinase, whose in vivo substrate is D-myo-inositol (1,3,4,6)-tetrakisphosphate [PMID 12223481].
5. D-myo-inositol (1,3,4,5,6)-pentakisphosphate + ATP => ADP + H+ + 1D-myo-inositol 1,2,3,4,5,6-hexakisphosphate (EC 2.7.1.158; RXN-7163)
   enzyme: inositol-1,3,4,5,6-pentakisphosphate 2-kinase, encoded by IPPK; evidence: experimental, PMID 12084730. Note: The human genomic DNA sequence that encodes inositol-1,3,4,5,6-pentakisphosphate 2-kinase was discovered based on limited homology to fungal enzymes [PMID 12084730]. Recombinant human enzyme was produced in Sf21 cells, purified, and shown to catalyze the synthesis of phytate or phytic acid in vitro. Expression of the human HS05071 gene in a yeast YDR315C null strain restored the synthesis of phytate and rescued the gle1-ipk1 lethal phenotype (see the Saccharomyces cerevisiae inositol (1,3,4,5,6)-pentakisphosphate 2-kinase) [PMID 12084730].
   enzyme: Inositol-pentakisphosphate 2-kinase, encoded by IPPK. Note: The human genomic DNA sequence that encodes inositol-1,3,4,5,6-pentakisphosphate 2-kinase was discovered based on limited homology to fungal enzymes [PMID 12084730]. Recombinant human enzyme was produced in Sf21 cells, purified, and shown to catalyze the synthesis of phytate or phytic acid in vitro. Expression of the human HS05071 gene in a yeast YDR315C null strain restored the synthesis of phytate and rescued the gle1-ipk1 lethal phenotype (see the Saccharomyces cerevisiae inositol (1,3,4,5,6)-pentakisphosphate 2-kinase) [PMID 12084730].

Genes (15): ITPKB, ITPKA, ITPKC, IPMK, SYNJ2, INPP5A, INPP5J, INPP5D, OCRL, SYNJ1, INPP5B, INPPL1, INPP5K, ITPK1, IPPK
